Reaction: 5,10-methylenetetrahydrofolate:D-alanine 2-hydroxymethyltransferase
KEGG reaction R01225

## Equation
5,10-Methylenetetrahydrofolate + D-Alanine + H2O <=> Tetrahydrofolate + 2-Methylserine

## Compounds
* H2O (C00001, H2O)
* Tetrahydrofolate (C00101, C19H23N7O6)
* D-Alanine (C00133, C3H7NO2)
* 5,10-Methylenetetrahydrofolate (C00143, C20H23N7O6)
* 2-Methylserine (C02115, C4H9NO3)

## Substrate-product pairs
* Tetrahydrofolate / 5,10-Methylenetetrahydrofolate (RC00022)
* D-Alanine / 2-Methylserine (RC00472)

## Pathways
* One carbon pool by folate (map00670)
* Metabolic pathways (map01100)

## Enzymes
* D-alanine 2-hydroxymethyltransferase (EC 2.1.2.7)

## Cross-references
* RHEA: 10067
